RHEA:84939: madecassate + UDP-alpha-D-glucose = madecassic acid 28-O-beta-D-glucoside + UDP

Left side:
- madecassate: CHEBI:234050; formula C30H47O6, charge -1; SMILES C[C@H]1[C@H](C)CC[C@]2(C(=O)[O-])CC[C@]3(C)C(=CC[C@@H]4[C@@]5(C)C[C@@H](O)[C@H](O)[C@@](C)(CO)[C@@H]5[C@H](O)C[C@]43C)[C@H]12
- UDP-alpha-D-glucose [UDP-α-D-glucose(2−)]: CHEBI:58885; formula C15H22N2O17P2, charge -2; SMILES O=c1ccn([C@@H]2O[C@H](COP(=O)([O-])OP(=O)([O-])O[C@H]3O[C@H](CO)[C@@H](O)[C@H](O)[C@H]3O)[C@@H](O)[C@H]2O)c(=O)[nH]1
Right side:
- madecassic acid 28-O-beta-D-glucoside [2α,3β,6β,23α-tetrahydroxyurs-12-en-28-oic acid 28-O-β-D-glucoside]: CHEBI:234053; formula C36H58O11, charge 0; SMILES C[C@H]1[C@H](C)CC[C@]2(C(=O)O[C@@H]3O[C@H](CO)[C@@H](O)[C@H](O)[C@H]3O)CC[C@]3(C)C(=CC[C@@H]4[C@@]5(C)C[C@@H](O)[C@H](O)[C@@](C)(CO)[C@@H]5[C@H](O)C[C@]43C)[C@H]12
- UDP [UDP(3−)]: CHEBI:58223; formula C9H11N2O12P2, charge -3; SMILES O=c1ccn([C@@H]2O[C@H](COP(=O)([O-])OP(=O)([O-])[O-])[C@@H](O)[C@H]2O)c(=O)[nH]1
Reaction SMILES (left to right): [H][C@]12CC=C3[C@@](C)(CC[C@@]4(C(=O)[O-])CC[C@@H](C)[C@H](C)[C@@]34[H])[C@]1(C)C[C@@H](O)[C@]1([H])[C@]2(C)C[C@@H](O)[C@H](O)[C@@]1(C)CO.O=C1C=CN([C@@H]2O[C@H](COP(=O)([O-])OP(=O)([O-])O[C@H]3O[C@H](CO)[C@@H](O)[C@H](O)[C@H]3O)[C@@H](O)[C@H]2O)C(=O)N1>>[H][C@]12C/C=C3\[C@@](C)(CC[C@@]4(C(=O)O[C@@H]5O[C@H](CO)[C@@H](O)[C@H](O)[C@H]5O)CC[C@@H](C)[C@H](C)[C@@]34[H])[C@]1(C)C[C@@H](O)[C@]1([H])[C@]2(C)C[C@@H](O)[C@H](O)[C@@]1(C)CO.O=C1C=CN([C@@H]2O[C@H](COP(=O)([O-])OP(=O)([O-])[O-])[C@@H](O)[C@H]2O)C(=O)N1
Status: approved, chemically balanced.

Literature: PMID:40215734, PMID:28716424
